EC 4.1.2.19: rhamnulose-1-phosphate aldolase

Other names: L-rhamnulose 1-phosphate aldolase; L-rhamnulose-1-phosphate lactaldehyde-lyase; L-rhamnulose-phosphate aldolase
Class: Lyases (EC 4.-.-.-) > Carbon-carbon lyases (EC 4.1.-.-) > Aldehyde-lyases (EC 4.1.2.-)
Reaction catalysed:
- L-rhamnulose 1-phosphate = (S)-lactaldehyde + dihydroxyacetone phosphate
Rhea reactions: L-rhamnulose 1-phosphate = (S)-lactaldehyde + dihydroxyacetone phosphate (RHEA:19689)
Cofactors recorded on its proteins: Zn(2+) (66)
Pathways recorded on its proteins:
- Carbohydrate degradation; L-rhamnose degradation; glycerone phosphate from L-rhamnose (66)

Swiss-Prot proteins (66 in 66 organisms):
- Bacteroides thetaiotaomicron (strain ATCC 29148 / DSM 2079 / JCM 5827 / CCUG 10774 / NCTC 10582 / VPI-5482 / E50): rhaD (Q8A1A0)
- Citrobacter koseri (strain ATCC BAA-895 / CDC 4225-83 / SGSC4696): rhaD (A8AL31)
- Cronobacter sakazakii (strain ATCC BAA-894) (Enterobacter sakazakii): rhaD (A7ML62)
- Enterobacter sp. (strain 638): rhaD (A4WG94)
- Enterococcus faecalis (strain ATCC 700802 / V583): rhaD (Q838L1)
- Escherichia coli (strain 55989 / EAEC): rhaD (B7L9F8)
- Escherichia coli (strain ATCC 8739 / DSM 1576 / NBRC 3972 / NCIMB 8545 / WDCM 00012 / Crooks): rhaD (B1IVH6)
- Escherichia coli (strain K12 / DH10B): rhaD (B1XB69)
- Escherichia coli (strain K12 / MC4100 / BW2952): rhaD (C5A070)
- Escherichia coli (strain K12): rhaD (P32169)
- Escherichia coli (strain SE11): rhaD (B6I4P4)
- Escherichia coli (strain SMS-3-5 / SECEC): rhaD (B1LMU2)
- Escherichia coli O127:H6 (strain E2348/69 / EPEC): rhaD (B7UNM3)
- Escherichia coli O139:H28 (strain E24377A / ETEC): rhaD (A7ZUB3)
- Escherichia coli O157:H7: rhaD (Q8X8A1)
- Escherichia coli O157:H7 (strain EC4115 / EHEC): rhaD (B5YZ39)
- Escherichia coli O17:K52:H18 (strain UMN026 / ExPEC): rhaD (B7NFK0)
- Escherichia coli O1:K1 / APEC: rhaD (A1AI79)
- Escherichia coli O45:K1 (strain S88 / ExPEC): rhaD (B7MI34)
- Escherichia coli O6:H1 (strain CFT073 / ATCC 700928 / UPEC): rhaD (Q8FBE1)
- Escherichia coli O6:K15:H31 (strain 536 / UPEC): rhaD (Q0TAG1)
- Escherichia coli O7:K1 (strain IAI39 / ExPEC): rhaD (B7NUA6)
- Escherichia coli O8 (strain IAI1): rhaD (B7M6V4)
- Escherichia coli O81 (strain ED1a): rhaD (B7N2P3)
- Escherichia coli O9:H4 (strain HS): rhaD (A8A705)
- Escherichia fergusonii (strain ATCC 35469 / DSM 13698 / CCUG 18766 / IAM 14443 / JCM 21226 / LMG 7866 / NBRC 102419 / NCTC 12128 / CDC 0568-73): rhaD (B7LVE1)
- Klebsiella pneumoniae subsp. pneumoniae (strain ATCC 700721 / MGH 78578): rhaD (A6TGA6)
- Klebsiella variicola (strain 342) (Klebsiella pneumoniae): rhaD (B5XZ54)
- Lactiplantibacillus plantarum (strain ATCC BAA-793 / NCIMB 8826 / WCFS1) (Lactobacillus plantarum): rhaD (Q88S52)
- Listeria innocua serovar 6a (strain ATCC BAA-680 / CLIP 11262): rhaD (Q926R2)
- Listeria monocytogenes serotype 4a (strain HCC23): rhaD (B8DCW3)
- Listeria monocytogenes serotype 4b (strain CLIP80459): rhaD (C1L0I0)
- Listeria monocytogenes serotype 4b (strain F2365): rhaD (Q71VR5)
- Listeria monocytogenes serovar 1/2a (strain ATCC BAA-679 / EGD-e): rhaD (Q8Y3I8)
- Listeria welshimeri serovar 6b (strain ATCC 35897 / DSM 20650 / CCUG 15529 / CIP 8149 / NCTC 11857 / SLCC 5334 / V8): rhaD (A0AFI3)
- Mannheimia succiniciproducens (strain KCTC 0769BP / MBEL55E): rhaD (Q65Q26)
- Oceanobacillus iheyensis (strain DSM 14371 / CIP 107618 / JCM 11309 / KCTC 3954 / HTE831): rhaD (Q8ESW9)
- Pectobacterium atrosepticum (strain SCRI 1043 / ATCC BAA-672) (Erwinia carotovora subsp. atroseptica): rhaD (Q6DA25)
- Pectobacterium carotovorum subsp. carotovorum (strain PC1): rhaD (C6DJR1)
- Salmonella agona (strain SL483): rhaD (B5F0M6)
- Salmonella choleraesuis (strain SC-B67): rhaD (Q57HH1)
- Salmonella dublin (strain CT_02021853): rhaD (B5FP38)
- Salmonella enteritidis PT4 (strain P125109): rhaD (B5QWY1)
- Salmonella gallinarum (strain 287/91 / NCTC 13346): rhaD (B5RFC6)
- Salmonella heidelberg (strain SL476): rhaD (B4TBY0)
- Salmonella newport (strain SL254): rhaD (B4SZZ0)
- Salmonella paratyphi A (strain AKU_12601): rhaD (B5BJG5)
- Salmonella paratyphi A (strain ATCC 9150 / SARB42): rhaD (Q5PKG5)
- Salmonella paratyphi B (strain ATCC BAA-1250 / SPB7): rhaD (A9MZC4)
- Salmonella paratyphi C (strain RKS4594): rhaD (C0Q3L1)
- Salmonella schwarzengrund (strain CVM19633): rhaD (B4TPQ6)
- Salmonella typhi: rhaD (P69737)
- Salmonella typhimurium (strain LT2 / SGSC1412 / ATCC 700720): rhaD (Q8ZKS1)
- Shigella boydii serotype 4 (strain Sb227): rhaD (Q31U87)
- Shigella dysenteriae serotype 1 (strain Sd197): rhaD (Q32A68)
- Shigella flexneri: rhaD (Q83PE1)
- Shigella sonnei (strain Ss046): rhaD (Q3YV74)
- Yersinia pestis: rhaD (Q8ZJ03)
- Yersinia pestis (strain Pestoides F): rhaD (A4TRT2)
- Yersinia pestis bv. Antiqua (strain Angola): rhaD (A9QYS3)
- Yersinia pestis bv. Antiqua (strain Antiqua): rhaD (Q1C0V7)
- Yersinia pestis bv. Antiqua (strain Nepal516): rhaD (Q1CEB1)
- Yersinia pseudotuberculosis serotype I (strain IP32953): rhaD (Q66FF5)
- Yersinia pseudotuberculosis serotype IB (strain PB1/+): rhaD (B2K1W0)
- Yersinia pseudotuberculosis serotype O:1b (strain IP 31758): rhaD (A7FN83)
- Yersinia pseudotuberculosis serotype O:3 (strain YPIII): rhaD (B1JND0)
